triacontanoyl-CoA + malonyl-CoA + H(+) = 3-oxo-dotriacontanoyl-CoA + CO2 + CoA
Rhea reaction RHEA:43852

Left side:
- triacontanoyl-CoA [triacontanoyl-CoA(4−)]: CHEBI:76386; formula C51H90N7O17P3S, charge -4; SMILES CCCCCCCCCCCCCCCCCCCCCCCCCCCCCC(=O)SCCNC(=O)CCNC(=O)[C@H](O)C(C)(C)COP(=O)([O-])OP(=O)([O-])OC[C@H]1O[C@@H](n2cnc3c(N)ncnc32)[C@H](O)[C@@H]1OP(=O)([O-])[O-]
- malonyl-CoA [malonyl-CoA(5−)]: CHEBI:57384; formula C24H33N7O19P3S, charge -5; SMILES CC(C)(COP(=O)([O-])OP(=O)([O-])OC[C@H]1O[C@@H](n2cnc3c(N)ncnc32)[C@H](O)[C@@H]1OP(=O)([O-])[O-])[C@@H](O)C(=O)NCCC(=O)NCCSC(=O)CC(=O)[O-]
- H(+) [hydron]: CHEBI:15378; formula H, charge 1; SMILES [H+]
Right side:
- 3-oxo-dotriacontanoyl-CoA [3-oxodotriacontanoyl-CoA(4−)]: CHEBI:83795; formula C53H92N7O18P3S, charge -4; SMILES CCCCCCCCCCCCCCCCCCCCCCCCCCCCCC(=O)CC(=O)SCCNC(=O)CCNC(=O)[C@H](O)C(C)(C)COP(=O)([O-])OP(=O)([O-])OC[C@H]1O[C@@H](n2cnc3c(N)ncnc32)[C@H](O)[C@@H]1OP(=O)([O-])[O-]
- CO2 [carbon dioxide]: CHEBI:16526; formula CO2, charge 0; SMILES O=C=O
- CoA [coenzyme A(4−)]: CHEBI:57287; formula C21H32N7O16P3S, charge -4; SMILES CC(C)(COP(=O)([O-])OP(=O)([O-])OC[C@H]1O[C@@H](n2cnc3c(N)ncnc32)[C@H](O)[C@@H]1OP(=O)([O-])[O-])[C@@H](O)C(=O)NCCC(=O)NCCS
Reaction SMILES (left to right): CCCCCCCCCCCCCCCCCCCCCCCCCCCCCC(=O)SCCNC(=O)CCNC(=O)[C@H](O)C(C)(C)COP(=O)([O-])OP(=O)([O-])OC[C@H]1O[C@@H](N2C=NC3=C2N=CN=C3N)[C@H](O)[C@@H]1OP(=O)([O-])[O-].CC(C)(COP(=O)([O-])OP(=O)([O-])OC[C@H]1O[C@@H](N2C=NC3=C2N=CN=C3N)[C@H](O)[C@@H]1OP(=O)([O-])[O-])[C@@H](O)C(=O)NCCC(=O)NCCSC(=O)CC(=O)[O-].[H+]>>CCCCCCCCCCCCCCCCCCCCCCCCCCCCCC(=O)CC(=O)SCCNC(=O)CCNC(=O)[C@H](O)C(C)(C)COP(=O)([O-])OP(=O)([O-])OC[C@H]1O[C@@H](N2C=NC3=C2N=CN=C3N)[C@H](O)[C@@H]1OP(=O)([O-])[O-].O=C=O.CC(C)(COP(=O)([O-])OP(=O)([O-])OC[C@H]1O[C@@H](N2C=NC3=C2N=CN=C3N)[C@H](O)[C@@H]1OP(=O)([O-])[O-])[C@@H](O)C(=O)NCCC(=O)NCCS
Status: approved, chemically balanced.
Specific form of: a very-long-chain acyl-CoA + malonyl-CoA + H(+) = a very-long-chain 3-oxoacyl-CoA + CO2 + CoA (RHEA:32727)

Enzymes curated in Swiss-Prot (4 proteins, 4 organisms):
- Mus musculus (Mouse): Elovl4, Very long chain fatty acid elongase 4 (Q9EQC4; physiological direction left-to-right; experimental; PMID:24569140)
- Homo sapiens (Human): ELOVL4, Very long chain fatty acid elongase 4 (Q9GZR5; physiological direction left-to-right; by similarity)
- Macaca fascicularis (Crab-eating macaque) (Cynomolgus monkey): ELOVL4, Very long chain fatty acid elongase 4 (Q95K73; physiological direction left-to-right; by similarity)
- Macaca mulatta (Rhesus macaque): ELOVL4, Very long chain fatty acid elongase 4 (Q3S8M4; physiological direction left-to-right; by similarity)

Literature: PMID:24569140
